One subsystem of iNJ661, a genome-scale metabolic model of Mycobacterium tuberculosis H37Rv: 16 reactions and 13 genes.

reaction | equation | compartment | EC | gene rule | PMID
L-threonine deaminase | L-Threonine ⇌ 2-Oxobutanoate + Ammonium | cytosol | 4.3.1.19 | ilvA | -
Methylthioadenosine nucleosidase | 5-Methylthioadenosine + H2O → 5-Methylthio-D-ribose + Adenine | cytosol | 3.2.2.9, 3.2.2.16 | mtn | -
Homoserine O trans acetylase | Acetyl-CoA + L-Homoserine ⇌ O Acetyl L homoserine + CoA | cytosol | 2.3.1.31 | metA | -
Glycine-cleavage complex | Dihydrolipolprotein + NAD+ → H+ + Lipoylprotein + NADH | cytosol | 1.8.1.4 | lpdA and Rv0794c | -
5 methyltetrahydropteroyltriglutamate homocysteine S methyltransferase | L-Homocysteine + 5 Methyltetrahydropteroyltri L glutamate → Tetrahydropteroyltri L glutamate + L-Methionine | cytosol | 2.1.1.14 | metE | -
Methionine oxidation 2 (spontaneous) | Hydrogen peroxide + L-Methionine → H2O + L-methionine-R-sulfoxide | cytosol | - | - | -
Methionine oxidation (spontaneous) | Hydrogen peroxide + L-Methionine → H2O + L-Methionine Sulfoxide | cytosol | - | - | -
Methionine adenosyltransferase | ATP + H2O + L-Methionine → S-Adenosyl-L-methionine + Phosphate + Diphosphate | cytosol | 2.5.1.6 | metK | -
Homocysteine S-methyltransferase | S-Adenosyl-L-methionine + L-Homocysteine → S-Adenosyl-L-homocysteine + H+ + L-Methionine | cytosol | 2.1.1.10 | mmuM or hemD | -
S-adenosylhomocysteine nucleosidase | S-Adenosyl-L-homocysteine + H2O → Adenine + S-Ribosyl-L-homocysteine | cytosol | 3.2.2.9 | mtn | -
Adenosylhomocysteinase | S-Adenosyl-L-homocysteine + H2O ⇌ Adenosine + L-Homocysteine | cytosol | 3.3.1.1 | sahH | -
Methionine synthase | 5-Methyltetrahydrofolate + L-Homocysteine → H+ + L-Methionine + 5,6,7,8-Tetrahydrofolate | cytosol | 2.1.1.13 | metH | -
Cystathionine beta synthase | L-Homocysteine + L-Serine → L-Cystathionine + H2O | cytosol | 4.2.1.22 | cbs | -
Cystathionine b-lyase | L-Cystathionine + H2O → L-Homocysteine + Ammonium + Pyruvate | cytosol | 4.4.1.8 | metC | -
Cystathionine g lyase | L-Cystathionine + H2O → 2-Oxobutanoate + L-Cysteine + Ammonium | cytosol | 4.4.1.1 | - | -
Adenosylmethionine decarboxylase | S-Adenosyl-L-methionine + H+ ⇌ S-Adenosylmethioninamine + CO2 | cytosol | 4.1.1.50 | - | -

Subsystem: Methionine Metabolism